Candidate Homo sapiens genes, from OCR of the figure and alias matching: UPF1, SMG9, SMG8, SMG1, DHX34, UPF2, SMG6, SMG5, SMG7

Caption: NMD can occur in an EJC-dependent or EJC-independent manner. mRNA is shown in gray. The introduction of premature termination codon in coding sequence (thicker line) results in an “extended 3' UTR” that also includes the normal 3′ UTR (thinner line). The ribosome is shown in blue, and other important proteins are labeled. Recognition of NMD-inducing translation termination codon occurs through one of two general pathways: the EJC-independent (A) or EJC-dependent (B) pathway. A, the EJC-independent pathway begins when UPF1, the core NMD factor, is bound downstream of the terminating ribosome at abnormally high levels. After interaction between UPF1 and the termination complex, other NMD factors are recruited to assemble the “SURF” complex, which includes UPF1 phosphorylation factors SMG1 (the kinase) and its regulatory SMG8/9 heterodimer. This complex may include or subsequently recruit DHX34, an RNA helicase that may aid in interaction of UPF1 with its activators UPF2 and UPF3B (or its paralog UPF3A). Formation of the SURF complex leads to UPF1 phosphorylation (represented by yellow triangles labeled “P”) by SMG1. B, the EJC-dependent NMD requires the presence of an EJC downstream of the terminating ribosome that enhances NMD by recruiting UPF2 and UPF3B (or UPF3A) to mRNA. Following assembly of the SURF complex at the terminating ribosome and UPF1 interaction with its activators UPF2 and UPF3B (or UPF3A), which can be aided by DHX34, UPF1 gets phosphorylated by SMG1. C, after initial phosphorylation, UPF1 is phosphorylated more extensively. It is unknown how long the ribosome and release factors remain associated with the phosphorylated UPF1 (indicated by faded shapes). The extensive phosphorylation of UPF1 leads to the recruitment of SMG6 and SMG5/7 heterodimer, which initiate mRNA degradation via multiple mechanisms including SMG6-catalyzed mRNA endonucleolytic cleavage close to termination codons. EJC, exon junction complex; NMD, nonsense-mediated mRNA decay.
Paper: Features and factors that dictate if terminating ribosomes cause or counteract nonsense-mediated mRNA decay. Caleb M. Embree, et al. J Biol Chem. 2022 Nov;298(11):102592. PMC9661723, F2
Pathway figure: Features and factors that dictate if terminating ribosomes cause or counteract nonsense-mediated mRNA decay
